Type: small molecule
Organism: Homo sapiens

Targets:
[this small molecule] up-regulates the quantity of 3-phosphonatooxypyruvate(3-) (small molecule) as its precursor. PMID 30034403
[this small molecule] up-regulates the quantity of L-serine (chemical) as its precursor. PMID 12213811

Regulator: O-phosphonato-L-serine(2-)
Identifier: CHEBI:57524